RHEA:87803: L-2-aminopentanoate(out) + H(+)(out) = L-2-aminopentanoate(in) + H(+)(in)

Left side:
- L-2-aminopentanoate [L-2-aminopentanoic acid zwitterion] (outside): CHEBI:58441; formula C5H11NO2, charge 0; SMILES CCC[C@H]([NH3+])C(=O)[O-]
- H(+) [hydron] (outside): CHEBI:15378; formula H, charge 1; SMILES [H+]
Right side:
- L-2-aminopentanoate [L-2-aminopentanoic acid zwitterion] (inside): CHEBI:58441; formula C5H11NO2, charge 0; SMILES CCC[C@H]([NH3+])C(=O)[O-]
- H(+) [hydron] (inside): CHEBI:15378; formula H, charge 1; SMILES [H+]
Status: approved, transport across a membrane, chemically balanced.

Literature: PMID:8567681
